# TANK (TRAF family member associated NFKB activator)

Organism: Homo sapiens
Source: UbiBrowser, known E3 ligase substrates

E3 family: Other

Substrates (9):
- BIRC3 (baculoviral IAP repeat containing 3): PMID 22199232
- DUSP14 (dual specificity phosphatase 14): PMID 26521044
- IKBKE (inhibitor of nuclear factor kappa B kinase subunit epsilon): PMID 23453969
- KRR1 (KRR1 small subunit processome component): PMID 22199232
- MAPK11 (mitogen-activated protein kinase 11): PMID 22199232
- MLST8 (MTOR associated protein MLST8): PMID 28489822
- RIPK1 (receptor interacting serine/threonine kinase 1): PMID 22199232
- TICAM1 (TIR domain containing adaptor molecule 1): PMID 20047764
- TRAF3 (TNF receptor associated factor 3): PMID 22199232
